Eosinophil cationic protein precursor (gene RNASE3, UniProt P12724, HMDBP02316, locus 14q24-q31); also called ECP, RNase 3, Ribonuclease 3

Organism: Homo sapiens
Type: enzyme
EC: 3.1.27.-
Location: Secreted
Specific function: Cytotoxin and helminthotoxin with low-efficiency ribonuclease activity. Possesses a wide variety of biological activities. Exhibits antibacterial activity
Domains: RnaseA (PF00074)

Associated metabolites
Pranlukast (PMID 10028377, 10804983, 11476469, 15136379); Citric acid (PMID 17139284, 17016423)

Gene Ontology
Function: endoribonuclease activity, producing 3'-phosphomonoesters; binding; catalytic activity; hydrolase activity; pancreatic ribonuclease activity; endoribonuclease activity; endonuclease activity; nuclease activity; hydrolase activity, acting on ester bonds; nucleic acid binding

References
PMID 12508121, PMID 2745977, PMID 2387583, PMID 11102386, PMID 3458170, PMID 2501794, PMID 2473157, PMID 10606511, PMID 10903870, PMID 12356310